MNXR205341: reaction in the MetaNetX namespace

Reaction: 17beta-Estradiol-2,3-quinone [side 1] = 17beta-Estradiol-2,3-quinone [side 2]
Mass and charge balanced. Transport between compartments.

The same reaction in each source database:
- VMH HMR_2103: 17beta-estradiol-2,3-quinone [cytosol] => 17beta-estradiol-2,3-quinone [endoplasmic reticulum]
- VMH HMR_2104: 17beta-estradiol-2,3-quinone [cytosol] => 17beta-estradiol-2,3-quinone [peroxisome]
- VMH HMR_2105: 17beta-estradiol-2,3-quinone [cytosol] => 17beta-estradiol-2,3-quinone [mitochondrion]
